TPP regulon
Cellvibrio japonicus Ueda107, RegPrecise 3

Biological process: Thiamine biosynthesis
Effector: Thiamine pyrophosphate
Regulator family: RF00059
Regulog: TPP - Oceanospirillales/Alteromonadales
Regulator type: RNA regulatory element
Size: 5 genes in 2 operons
Method: comparative genomics reconstruction; positions are relative to the first gene's start codon

Regulated operons:
Operon thiO-thiS-thiG
  Element: CCCTCTTGTCGGGGC... at -103 (score 69.7)
  thiO (CJA_2106): Glycine oxidase ThiO (EC 1.4.3.19)
  thiS (CJA_2107): Sulfur carrier protein ThiS
  thiG (CJA_2108): Thiazole biosynthesis protein ThiG
Operon thiD-thiC
  Element: CACTTTCTTGTCGGG... at -154 (score 66.8)
  thiD (CJA_2910): Phosphomethylpyrimidine kinase (EC 2.7.4.7)
  thiC (CJA_2909): Thiamin biosynthesis protein ThiC
